Potassium Cyanide
organism not stated, Comparative Toxicogenomics Database, MeSH D011190

Effects on cell and tissue processes:
- NNMT protein inhibits the reaction [Potassium Cyanide results in increased cell death], in Neurons, Cell Line, Tumor (PMID 23868305)
- Melatonin inhibits the reaction [Potassium Cyanide results in increased membrane lipid catabolic process] (PMID 9928448)
- Potassium Cyanide results in increased membrane lipid catabolic process (PMID 9928448)
- Melatonin inhibits the reaction [Potassium Cyanide results in increased response to oxidative stress] (PMID 9288572)
- Potassium Cyanide results in increased response to oxidative stress (PMID 9288572)
